Automatic matches of the figure's words to Homo sapiens gene names (unchecked): STAT5B, JAK2, STAT5A, PRL

Caption: Prl binding brings the PrlR-associated Jak2 molecules into close proximity and subsequent activation. Cytoplasmic Stat5a/b proteins are recruited to the activated Prl-receptor-Jak2 complex, and Jak2 phosphorylates tyrosine residues Y694 and Y699 of Stat5a and Stat5b, respectively, leading them to homo- or heterodimerize through a phosphotyrosine SH2 domain interaction. Phosphorylated Stat5a/b dimers translocate from the cytoplasm into the nucleus, where they bind to DNA to regulate transcription.
Paper: Transcription factor Stat5a/b as a therapeutic target protein for prostate cancer. Zhiyong Liao, et al. Int J Biochem Cell Biol. ;42(2):186. PMC2818495, F2
Pathway figure: Transcription factor Stat5a/b as a therapeutic target protein for prostate cancer
